Ligand: alsterpaullone 2-cyanoethyl
Type: synthetic organic

Targets:
cyclin dependent kinase 1 [CDK1] (inhibitor, inhibition; pIC50 9.6; human; PMID 18077363)
glycogen synthase kinase 3 beta [GSK3B] (inhibitor, inhibition; pIC50 9.1; human; PMID 18077363)